Reaction: a kanamycin + ATP = H(+) + ADP + a kanamycin 3'-phosphate
Mass and charge balanced.

The same reaction in each source database:
- MetaCyc: a kanamycin + ATP => a kanamycin 3'-phosphate + ADP + H+

Names: kanamycin kinase
EC numbers: 2.7.1.95 (kanamycin kinase)
Source identifiers: MetaCyc KANAMYCIN-KINASE-RXN
MetaNetX MNXR115990
